Reaction: AMP (MNXM728294) + Carboxylate (MNXM739615) = fatty acyl-AMP (MNXM729722) + H2O (WATER)
Not balanced or not checked.
Compounds:
- AMP (MNXM728294; chebi:456215), C10H12N5O7P, charge -2, SMILES NC1=NC=NC2=C1N=CN2[C@@H]1O[C@H](COP(=O)([O-])[O-])[C@@H](O)[C@H]1O
- Carboxylate (MNXM739615; keggC:C00060), CO2*, charge -1, SMILES [*]C(=O)[O-]
- fatty acyl-AMP (MNXM729722; chebi:83621), C11H13N5O8P*, charge 0, SMILES [*]C(=O)OP(=O)(O)OC[C@H]1O[C@@H](N2C=NC3=C2N=CN=C3N)[C@H](O)[C@@H]1O
- H2O (WATER; mnx:WATER), H2O, charge 0, SMILES [H]O[H]

The same reaction in each source database:
- KEGG: 5'-Acylphosphoadenosine + H2O <=> AMP + Carboxylate

Names: 5'-acylphosphoadenosine acylhydrolase; 5'-acylphosphoadenosine hydrolase
EC numbers: 3.6.1.20 (5'-acylphosphoadenosine hydrolase)
Source identifiers: KEGG R00542
MetaNetX MNXR146954
